Methods for regulating AdA
Adrenic acid: A promising biomarker and therapeutic target (Review). Ze Wang, et al. Int J Mol Med. 2025 Feb;55(2). PMC11611323, F6

Methods for regulating AdA. The regulation of AdA through various pathways, including exercise, natural products, dietary nutrition and endocrinology, can effectively improve the pathological state of disease, mitigate the associated inflammatory response and promote the metabolic health. AdA, adrenic acid; BBB, blood-brain barrier; F2-dihomo-IsoP, F2-dihomo-isoprostane; IR, insulin resistance
